Possible Homo sapiens genes, matched automatically to the figure's text: IL1B, TLR4, MYD88, TRAF6
Possible Mus musculus genes, matched automatically to the figure's text: Tlr4, Myd88, Traf6

Caption: Schematic describing the proposed anti-inflammatory response resulting from resveratrol treatment and its effects on TLR4 following stimulation of chondrocytes with IL-1β. IL-1β-upregulated TLR4 expression results in the activation of the TLR4/MyD88/NF-κB signaling pathway causing translocation of NF-κB into the nucleus resulting in the production of proinflammatory cytokines such as IL-1β and TNFα. Resveratrol-mediated directly inhibition of TLR4 expression could block the TLR4/MyD88/NF-κB signaling pathway (a1, dashed line), or resveratrol could affect TLR4 pathway processes in the nucleus through unknown regulatory mechanisms that regulate the gene expression (a2, dashed line); Direct inhibition of NF-κB by resveratrol, as described by Csaki [] and Shakibaei [] is shown in (b, solid line); Mechanisms involved in NF-κB suppression by resveratrol-activated SIRT1, as described by Lei [] are shown in (c, solid line).
Paper: Protective Effect of Resveratrol against IL-1β-Induced Inflammatory Response on Human Osteoarthritic Chondrocytes Partly via the TLR4/MyD88/NF-κB Signaling Pathway: An “in Vitro Study”. Li Liu, et al. Int J Mol Sci. 2014 Apr;15(4):6925-6940. PMC4013670, F6
Pathway figure: Schematic describing the proposed anti-inflammatory response resulting from resveratrol treatment and its effects on TLR4 following stimulation of chondrocytes with IL-1B
